One subsystem of OptFlux repository model iCyh755, a genome-scale metabolic model of an organism that the file does not name: 2 reactions and 2 genes.
The model file names no subsystems; reactions are grouped by the subsystem or pathway that their identifiers have in BiGG, VMH, KEGG or MetaCyc, so a group may be only a fragment of its pathway.

- H+ + L-Lysine -> CO2 + Cadaverine in the cytosol. L-Lysine carboxy-lyase (EC 4.1.1.18), encoded by Cyan8802_2389.
- NADH + H+ + Crotonyl-CoA -> NAD + Butyryl-CoA in the cytosol. Butanoyl-CoA:(acceptor) 2,3-oxidoreductase (EC 1.3.99.2), encoded by Cyan8802_0026.

Genes: Cyan8802_2389, Cyan8802_0026

Subsystem: Lysine degradation